Metabolic pathway changes during A
Integrated transcriptomic and metabolomic analysis reveal metabolic responses of Eriocheir sinensis to Aeromonas hydrophila infection. Tongtong Kong, et al. BMC Genomics. 2026;27(NA). PMC12860112, F8

Metabolic pathway changes during A. hydrophila infection. (A) Changes in purine metabolism in the Ah_6h group (early-infection stage). XDH: xanthine dehydrogenase/oxidase; URAD: 2-oxo-4-hydroxy-4-carboxy-5-ureidoimidazoline decarboxylase; PNP: purine-nucleoside phosphorylase; 5’-NU: 5’-nucleotidase; ENPP1_3: ectonucleotide pyrophosphatase/phosphodiesterase family member 1/3; GUCY1A: guanylate cyclase soluble subunit alpha; NME: nucleoside-diphosphate kinase; GUK1: guanylate kinase; GMPS: GMP synthase (glutamine-hydrolysing); guaB: IMP dehydrogenase; AMPD: AMP deaminase; AK: adenylate kinase; ndk: nucleoside-diphosphate kinase; Ac: adenylate cyclase; guaD: guanine deaminase; ade: adenine deaminase; uaZ: urate oxidase; uraH: 5-hydroxyisourate hydrolase; allB: allantoinase. (B) Changes in the TCA cycle in the Ah_24 h group (mid-infection stage). ACO: aconitate hydratase; IDH1: isocitrate dehydrogenase; OGDH: 2-oxoglutarate dehydrogenase; sucB: 2-oxoglutarate dehydrogenase E2 component; LSC2: succinyl-CoA synthetase alpha subunit; LSC1: succinyl-CoA synthetase alpha subunit; fumA: fumarate hydratase, class I; MDH1: malate dehydrogenase; pckA: phosphoenolpyruvate carboxykinase (GTP); ACLY: ATP citrate (pro-S)-lyase. (C) Changes in pyrimidine metabolism in the Ah_72h group (late-infection stage). polA: DNA polymerase I; ndk: nucleoside-diphosphate kinase; tmk: dTMP kinase; 5’-NU: 5’-nucleotidase; Nd: nucleoside deoxyribosyltransferase; dcd: dCTP deaminase; nrdJ: ribonucleotide reductase; rtpR: ribonucleoside-triphosphate reductase; rpoA: DNA-directed RNA polymerase subunit alpha; ALDH: aldehyde dehydrogenase (NAD+). Red represents upregulated genes or metabolites, while blue indicates downregulated ones

Text mining of the figure suggests these Homo sapiens genes: PNP
